Organism: Sulfurihydrogenibium azorense (strain DSM 15241 / OCM 825 / Az-Fu1)

Sub-pathway: 5-aminolevulinate from L-glutamyl-tRNA(Glu)
Step 2 of 2: Glutamate-1-semialdehyde 2,1-aminomutase, gene hemL (SULAZ_0948), UniProt C1DUY4, EC 5.4.3.8
  (S)-4-amino-5-oxopentanoate = 5-aminolevulinate [RHEA:14265]
  Cofactors: pyridoxal 5'-phosphate
  Location: Cytoplasm
  Evidence for the pathway: by sequence model

Pathway: protoporphyrin-IX biosynthesis (porphyrin-containing compound metabolism) in Sulfurihydrogenibium azorense (strain DSM 15241 / OCM 825 / Az-Fu1).
